Levodopa
Mus musculus, Comparative Toxicogenomics Database, MeSH D007980

Levodopa results in increased expression of protein:
- Bax, Casp3, Trp53 (PMID 15672541)
- Fosb (PMID 16139809)

Levodopa results in increased activity of protein:
- Mtor (PMID 19622830)

Levodopa results in decreased activity of protein:
- Slc6a3 (PMID 17664021)

Interactions in context:
- Levodopa inhibits the reaction [1-Methyl-4-phenyl-1,2,3,6-tetrahydropyridine results in increased expression of ATP5F1B protein] (PMID 23562983)
- Pergolide inhibits the reaction [Levodopa results in increased expression of BAX protein] (PMID 15672541)
- Levodopa inhibits the reaction [1-Methyl-4-phenyl-1,2,3,6-tetrahydropyridine results in decreased expression of CAT protein] (PMID 33368846)
- Levodopa inhibits the reaction [1-Methyl-4-phenyl-1,2,3,6-tetrahydropyridine results in decreased expression of COX5A protein] (PMID 23562983)
- Levodopa inhibits the reaction [[Maneb co-treated with Paraquat] results in decreased expression of COX5A protein] (PMID 23562983)
- Levodopa inhibits the reaction [1-Methyl-4-phenyl-1,2,3,6-tetrahydropyridine results in decreased expression of DPYSL2 protein] (PMID 23562983)
- DRD1 affects the susceptibility to Levodopa (PMID 19520364)
- FOSB results in increased susceptibility to Levodopa (PMID 20505100)
- [Levodopa co-treated with Oxidopamine] results in increased expression of FOSB protein (PMID 15207268, 19520364)
- [Oxidopamine co-treated with Levodopa] results in increased expression of FOSB protein (PMID 16139809)
- [PITX3 protein mutant form affects the susceptibility to Levodopa] which results in increased expression of FOSB protein (PMID 32387338)
- tetrahydrocannabivarin 9 inhibits the reaction [[PITX3 protein mutant form affects the susceptibility to Levodopa] which results in increased expression of FOSB protein] (PMID 32387338)
- GPX1 protein results in decreased susceptibility to Levodopa (PMID 9741587)
- Levodopa inhibits the reaction [1-Methyl-4-phenyl-1,2,3,6-tetrahydropyridine results in increased expression of HMOX1 protein] (PMID 33368846)
- Levodopa inhibits the reaction [1-Methyl-4-phenyl-1,2,3,6-tetrahydropyridine results in increased expression of IDH3A protein] (PMID 23562983)
- Levodopa inhibits the reaction [[Maneb co-treated with Paraquat] results in increased expression of IDH3A protein] (PMID 23562983)
- Levodopa inhibits the reaction [1-Methyl-4-phenyl-1,2,3,6-tetrahydropyridine results in decreased expression of KEAP1 protein] (PMID 33368846)
- [Levodopa co-treated with Oxidopamine] results in increased phosphorylation of MAPK1 protein (PMID 19520364)
- [Oxidopamine co-treated with Levodopa] results in increased expression of MAPK1 protein (PMID 19187092)
- [Oxidopamine co-treated with Levodopa] results in increased phosphorylation of MAPK1 protein (PMID 16139809)
- SCH 23390 inhibits the reaction [[Oxidopamine co-treated with Levodopa] results in increased expression of MAPK1 protein] (PMID 19187092)
- [Levodopa co-treated with Oxidopamine] results in increased phosphorylation of MAPK3 protein (PMID 19520364)
- [Oxidopamine co-treated with Levodopa] results in increased expression of MAPK3 protein (PMID 19187092)
- [Oxidopamine co-treated with Levodopa] results in increased phosphorylation of MAPK3 protein (PMID 16139809)
- SCH 23390 inhibits the reaction [[Oxidopamine co-treated with Levodopa] results in increased expression of MAPK3 protein] (PMID 19187092)
- MT1 affects the susceptibility to Levodopa (PMID 17910954)
- MT2 affects the susceptibility to Levodopa (PMID 17910954)
- Levodopa inhibits the reaction [1-Methyl-4-phenyl-1,2,3,6-tetrahydropyridine results in decreased expression of NFE2L2 protein] (PMID 33368846)
- [OTC protein modified form co-treated with PINK1 gene mutant form] results in decreased susceptibility to Levodopa (PMID 24161480)
- Levodopa inhibits the reaction [[Maneb co-treated with Paraquat] results in increased expression of PDHA1 protein] (PMID 23562983)
- [Levodopa co-treated with Oxidopamine] results in increased expression of PDYN mRNA (PMID 15207268)
- [Levodopa co-treated with Oxidopamine] results in increased expression of PDYN protein (PMID 19520364)
- Levodopa inhibits the reaction [Oxidopamine results in decreased expression of PDYN mRNA] (PMID 16139809)
- Levodopa inhibits the reaction [[Maneb co-treated with Paraquat] results in decreased expression of PEBP1 protein] (PMID 23562983)
- [Oxidopamine co-treated with Levodopa] results in increased expression of PENK mRNA (PMID 16139809)
- PITX3 affects the susceptibility to Levodopa (PMID 17499513)
- PITX3 protein mutant form affects the susceptibility to Levodopa (PMID 32387338)
- Levodopa inhibits the reaction [1-Methyl-4-phenyl-1,2,3,6-tetrahydropyridine results in decreased expression of PRDX2 protein] (PMID 23562983)
- Levodopa inhibits the reaction [1-Methyl-4-phenyl-1,2,3,6-tetrahydropyridine results in decreased expression of PRDX3 protein] (PMID 23562983)
- Levodopa inhibits the reaction [[Maneb co-treated with Paraquat] results in decreased expression of PRDX3 protein] (PMID 23562983)
- RASGRF1 affects the susceptibility to Levodopa (PMID 21115823)
- [Oxidopamine co-treated with Levodopa] results in increased expression of RPS6KA5 protein (PMID 19187092)
- SCH 23390 inhibits the reaction [[Oxidopamine co-treated with Levodopa] results in increased expression of RPS6KA5 protein] (PMID 19187092)
- Levodopa inhibits the reaction [1-Methyl-4-phenyl-1,2,3,6-tetrahydropyridine results in decreased expression of SOD2 protein] (PMID 23562983)
- Levodopa inhibits the reaction [[Maneb co-treated with Paraquat] results in decreased expression of SOD2 protein] (PMID 23562983)
- Levodopa inhibits the reaction [1-Methyl-4-phenyl-1,2,3,6-tetrahydropyridine results in decreased expression of STMN1 protein] (PMID 23562983)
- Levodopa inhibits the reaction [[Maneb co-treated with Paraquat] results in decreased expression of STMN1 protein] (PMID 23562983)
- [Paraquat co-treated with Levodopa] results in decreased expression of TH protein (PMID 16321246)
- Pergolide inhibits the reaction [Levodopa results in increased expression of TRP53 protein] (PMID 15672541)
- Levodopa inhibits the reaction [[Maneb co-treated with Paraquat] results in increased expression of TUBA1A protein] (PMID 23562983)
- TYR protein binds to Levodopa (PMID 11781109)
- TYR protein results in increased chemical synthesis of and results in increased oxidation of Levodopa (PMID 11781109)
- Levodopa inhibits the reaction [[Maneb co-treated with Paraquat] results in increased expression of UQCRC1 protein] (PMID 23562983)

Effects on cell and tissue processes:
- Levodopa results in increased apoptotic process, in Lymphocytes (PMID 8707341)
- Levodopa results in increased apoptotic process, in Nervous System, Cell Line (PMID 15672541)
- Pergolide inhibits the reaction [Levodopa results in increased apoptotic process], in Nervous System, Cell Line (PMID 15672541)
- Levodopa inhibits the reaction [1-Methyl-4-phenyl-1,2,3,6-tetrahydropyridine results in increased cell activation], in Substantia Nigra, Microglia (PMID 23562983)
- Levodopa inhibits the reaction [[Maneb co-treated with Paraquat] results in increased cell activation], in Substantia Nigra, Microglia (PMID 23562983)
- GPX1 protein inhibits the reaction [Levodopa results in increased cell death], in PC12 Cells (PMID 9741587)
- Levodopa results in decreased cell population proliferation, in Lymphocytes (PMID 8707341)
- Levodopa results in decreased cell population proliferation, in Nervous System, Cell Line (PMID 15672541)
- Pergolide inhibits the reaction [Levodopa results in decreased cell population proliferation], in Nervous System, Cell Line (PMID 15672541)
- Levodopa inhibits the reaction [1-Methyl-4-phenyl-1,2,3,6-tetrahydropyridine results in decreased dopamine biosynthetic process], in Corpus Striatum (PMID 23562983)
- Levodopa inhibits the reaction [[Maneb co-treated with Paraquat] results in decreased dopamine biosynthetic process], in Corpus Striatum (PMID 23562983)
- Levodopa inhibits the reaction [[1-Methyl-4-phenyl-1,2,3,6-tetrahydropyridine affects dopamine metabolic process] which results in decreased abundance of Dopamine], in Hippocampus (PMID 33368846)
- Levodopa inhibits the reaction [[1-Methyl-4-phenyl-1,2,3,6-tetrahydropyridine affects gamma-aminobutyric acid metabolic process] which results in decreased abundance of gamma-Aminobutyric Acid], in Hippocampus (PMID 33368846)
- Levodopa results in decreased lipid biosynthetic process, in Exocrine Glands, Cells, Cultured (PMID 6162901)
- Levodopa inhibits the reaction [[1-Methyl-4-phenyl-1,2,3,6-tetrahydropyridine affects lipid catabolic process] which results in increased abundance of Malondialdehyde], in Hippocampus (PMID 33368846)
- Levodopa inhibits the reaction [1-Methyl-4-phenyl-1,2,3,6-tetrahydropyridine results in decreased locomotion involved in locomotory behavior] (PMID 33368846)
- Levodopa inhibits the reaction [1-Methyl-4-phenyl-1,2,3,6-tetrahydropyridine results in decreased NADH dehydrogenase (ubiquinone) activity], in Brain, Mitochondria (PMID 23562983)
- Levodopa inhibits the reaction [[Maneb co-treated with Paraquat] results in decreased NADH dehydrogenase (ubiquinone) activity], in Brain, Mitochondria (PMID 23562983)
- Levodopa inhibits the reaction [1-Methyl-4-phenyl-1,2,3,6-tetrahydropyridine results in increased necrotic cell death], in CA3 Region, Hippocampal, Pyramidal Cells (PMID 33368846)
- Acetylcysteine inhibits the reaction [Levodopa results in increased P-type sodium:potassium-exchanging transporter activity], in Brain, Synaptosomes (PMID 36104498)
- [KT 5720 co-treated with Levodopa] results in increased P-type sodium:potassium-exchanging transporter activity, in Brain, Synaptosomes (PMID 36104498)
- Levodopa results in increased P-type sodium:potassium-exchanging transporter activity, in Brain, Synaptosomes (PMID 36104498)
- Levodopa inhibits the reaction [1-Methyl-4-phenyl-1,2,3,6-tetrahydropyridine affects swimming behavior] (PMID 33368846)
